Curated chemical-gene interactions, Comparative Toxicogenomics Database (part 1 of 2)
Organism: Rattus norvegicus

The compound results in decreased expression of protein:
- Bmal1, Clock, Cxxc5, Mmp9, Pcna, Per2, Pparg, Runx2 (PMID 36063856)
- Bax, Bdnf, Casp3, Casp6, Casp9, Nfe2l2 (PMID 34227456)
- Akr1a1, Erp29, Pc (PMID 19497429)
- Chrm1, Chrm3 (PMID 25417050)
- Andpro (PMID 20665605)
- Bcl2 (PMID 29800585)
- Mfn1 (PMID 23007560)
- Mfn2 (PMID 24958380)

The compound results in increased expression of protein:
- Ak4, Aldob, Echs1 (PMID 19497429)
- Bcl2, Gsk3b, Rela (PMID 34227456)
- Dnm1l, Fis1 (PMID 23007560)
- Il17a, Mmp9 (PMID 29800585)
- Ctnnb1 (PMID 36063856)

The compound results in decreased expression of mRNA:
- Ifng, Il1b, Il2, Tnf (PMID 28158927)
- Chrm1, Chrm3 (PMID 25417050)
- Ahsg (PMID 24561004)
- Mfn1 (PMID 23007560)
- Mfn2 (PMID 24958380)

The compound results in increased expression of mRNA:
- Casp3, Casp9 (PMID 28158927)
- Dnm1l, Fis1 (PMID 23007560)

The compound results in decreased activity of protein:
- Ache (PMID 21898718)
- Cat (PMID 29800585)
- Gpx1 (PMID 25417050)

The compound results in increased activity of protein:
- Casp3 (PMID 29800585)

Interactions in context:
- Berberine inhibits the reaction [[Cadmium co-treated with Aluminum co-treated with the compound] results in increased activity of ACHE protein] (PMID 29170048)
- Berberine inhibits the reaction [[Cadmium co-treated with Aluminum co-treated with the compound] results in increased expression of ACHE mRNA] (PMID 29170048)
- [bisphenol A diglycidyl ether co-treated with Hesperidin] inhibits the reaction [[Sodium Fluoride results in increased abundance of the compound] which results in increased activity of ACHE protein] (PMID 32627286)
- [Cadmium co-treated with Aluminum co-treated with the compound] results in increased activity of ACHE protein (PMID 29170048)
- [Cadmium co-treated with Aluminum co-treated with the compound] results in increased expression of ACHE mRNA (PMID 29170048)
- Hesperidin inhibits the reaction [[Sodium Fluoride results in increased abundance of the compound] which results in increased activity of ACHE protein] (PMID 32627286)
- [[sodium arsenite results in increased abundance of Arsenic] co-treated with [Sodium Fluoride results in increased abundance of the compound]] results in decreased activity of ACHE protein (PMID 33609566)
- [Sodium Fluoride results in increased abundance of the compound] which results in increased activity of ACHE protein (PMID 32627286)
- Berberine inhibits the reaction [[Cadmium co-treated with Aluminum co-treated with the compound] results in increased expression of APP mRNA] (PMID 29170048)
- [Cadmium co-treated with Aluminum co-treated with the compound] results in increased expression of APP mRNA (PMID 29170048)
- the compound binds to and results in decreased activity of ARG1 protein (PMID 15248756)
- royal jelly inhibits the reaction [the compound results in decreased expression of BAX protein] (PMID 34227456)
- royal jelly inhibits the reaction [the compound results in increased expression of BCL2 protein] (PMID 34227456)
- royal jelly inhibits the reaction [the compound results in decreased expression of BDNF protein] (PMID 34227456)
- [[sodium arsenite results in increased abundance of Arsenic] co-treated with [Sodium Fluoride results in increased abundance of the compound]] results in increased expression of BECN1 protein (PMID 31844926)
- [Sodium Fluoride results in increased abundance of the compound] which results in increased expression of BECN1 mRNA (PMID 31844926)
- [Sodium Fluoride results in increased abundance of the compound] which results in increased expression of BECN1 protein (PMID 31844926)
- the compound inhibits the reaction [potassium phosphate results in increased expression of BMP2 mRNA] (PMID 24561004)
- Diethylnitrosamine promotes the reaction [[Sodium Fluoride results in increased abundance of the compound] which results in increased activity of CASP3 protein] (PMID 30920066)
- royal jelly inhibits the reaction [the compound results in decreased expression of CASP3 protein] (PMID 34227456)
- [Sodium Fluoride results in increased abundance of the compound] promotes the reaction [Diethylnitrosamine results in increased activity of CASP3 protein] (PMID 30920066)
- [Sodium Fluoride results in increased abundance of the compound] which results in increased activity of CASP3 protein (PMID 30920066)
- royal jelly inhibits the reaction [the compound results in decreased expression of CASP6 protein] (PMID 34227456)
- royal jelly inhibits the reaction [the compound results in decreased expression of CASP9 protein] (PMID 34227456)
- royal jelly inhibits the reaction [the compound results in decreased activity of CAT protein] (PMID 34227456)
- [[sodium arsenite results in increased abundance of Arsenic] co-treated with [Sodium Fluoride results in increased abundance of the compound]] results in decreased activity of CAT protein (PMID 33609566)
- [Sodium Fluoride results in increased abundance of the compound] promotes the reaction [Diethylnitrosamine results in decreased activity of CAT protein] (PMID 30920066)
- [Sodium Fluoride results in increased abundance of the compound] which results in decreased activity of CAT protein (PMID 30920066)
- Diethylnitrosamine promotes the reaction [[Sodium Fluoride results in increased abundance of the compound] which results in increased activity of GPT protein] (PMID 30920066)
- [[sodium arsenite results in increased abundance of Arsenic] co-treated with [Sodium Fluoride results in increased abundance of the compound]] results in decreased activity of GPT protein (PMID 33609566)
- [Sodium Fluoride results in increased abundance of the compound] promotes the reaction [Diethylnitrosamine results in increased activity of GPT protein] (PMID 30920066)
- [Sodium Fluoride results in increased abundance of the compound] which results in increased activity of GPT protein (PMID 30920066)
- royal jelly inhibits the reaction [the compound results in increased expression of GSK3B protein] (PMID 34227456)
- Berberine inhibits the reaction [[Cadmium co-treated with Aluminum co-treated with the compound] results in increased expression of IL1B protein] (PMID 29170048)
- [Cadmium co-treated with Aluminum co-treated with the compound] results in increased expression of IL1B protein (PMID 29170048)
- [Sodium Fluoride results in increased abundance of the compound] which results in increased expression of IL1B protein (PMID 30920066)
- Berberine inhibits the reaction [[Cadmium co-treated with Aluminum co-treated with the compound] results in increased expression of IL6 protein] (PMID 29170048)
- [Cadmium co-treated with Aluminum co-treated with the compound] results in increased expression of IL6 protein (PMID 29170048)
- [[sodium arsenite results in increased abundance of Arsenic] co-treated with [Sodium Fluoride results in increased abundance of the compound]] results in increased expression of MAP1LC3B mRNA (PMID 31844926)
- [Sodium Fluoride results in increased abundance of the compound] which results in increased expression of MAP1LC3B mRNA (PMID 31844926)
- Berberine inhibits the reaction [[Cadmium co-treated with Aluminum co-treated with the compound] results in increased expression of MAPT mRNA] (PMID 29170048)
- [Cadmium co-treated with Aluminum co-treated with the compound] results in increased expression of MAPT mRNA (PMID 29170048)
- Diethylnitrosamine promotes the reaction [[Sodium Fluoride results in increased abundance of the compound] which results in increased activity of MPO protein] (PMID 30920066)
- [Sodium Fluoride results in increased abundance of the compound] promotes the reaction [Diethylnitrosamine results in increased activity of MPO protein] (PMID 30920066)
- [Sodium Fluoride results in increased abundance of the compound] which results in increased activity of MPO protein (PMID 30920066)
- the compound inhibits the reaction [potassium phosphate results in increased expression of MSX2 mRNA] (PMID 24561004)
- royal jelly inhibits the reaction [the compound results in decreased expression of NFE2L2 protein] (PMID 34227456)
- [Sodium Fluoride results in increased abundance of the compound] which results in decreased expression of PTGS1 mRNA (PMID 31175943)
- [Sodium Fluoride results in increased abundance of the compound] which results in decreased expression of PTGS2 mRNA (PMID 31175943)
- royal jelly inhibits the reaction [the compound results in increased expression of RELA protein] (PMID 34227456)
- the compound inhibits the reaction [potassium phosphate results in increased expression of RUNX2 mRNA] (PMID 24561004)
- [Sodium Fluoride results in increased abundance of the compound] which results in increased expression of RUNX2 protein (PMID 39012504)
- [Sodium Fluoride results in increased abundance of the compound] which results in increased expression of SIRT3 protein (PMID 39012504)
- [Sodium Fluoride results in increased abundance of the compound] which results in increased expression of SOD2 protein (PMID 39012504)
- [[sodium arsenite results in increased abundance of Arsenic] co-treated with [Sodium Fluoride results in increased abundance of the compound]] results in increased expression of SQSTM1 mRNA (PMID 31844926)
- [[sodium arsenite results in increased abundance of Arsenic] co-treated with [Sodium Fluoride results in increased abundance of the compound]] results in increased expression of SQSTM1 protein (PMID 31844926)
- [Sodium Fluoride results in increased abundance of the compound] which results in increased expression of SQSTM1 mRNA (PMID 31844926)
- [Sodium Fluoride results in increased abundance of the compound] which results in increased expression of SQSTM1 protein (PMID 31844926)
- Berberine inhibits the reaction [[Cadmium co-treated with Aluminum co-treated with the compound] results in increased expression of TNF mRNA] (PMID 29170048)
- Berberine inhibits the reaction [[Cadmium co-treated with Aluminum co-treated with the compound] results in increased expression of TNF protein] (PMID 29170048)
- [Cadmium co-treated with Aluminum co-treated with the compound] results in increased expression of TNF mRNA (PMID 29170048)
- [Cadmium co-treated with Aluminum co-treated with the compound] results in increased expression of TNF protein (PMID 29170048)
- [Sodium Fluoride results in increased abundance of the compound] which results in increased expression of TNF protein (PMID 30920066)

Effects on cell and tissue processes:
- the compound results in decreased acid phosphatase activity, in Testis (PMID 33641618)
- Diethylnitrosamine promotes the reaction [[Sodium Fluoride results in increased abundance of the compound] which results in increased alkaline phosphatase activity], in Serum (PMID 30920066)
- the compound results in decreased alkaline phosphatase activity, in Testis (PMID 33641618)
- [Sodium Fluoride results in increased abundance of the compound] which results in increased alkaline phosphatase activity, in Serum (PMID 30920066)
- Berberine inhibits the reaction [[Cadmium co-treated with Aluminum co-treated with the compound] results in increased apoptotic chromosome condensation], in CA1 Region, Hippocampal, Neurons (PMID 29170048)
- [Cadmium co-treated with Aluminum co-treated with the compound] results in increased apoptotic chromosome condensation, in CA1 Region, Hippocampal, Neurons (PMID 29170048)
- the compound results in increased apoptotic process, in Spleen, Lymphocytes (PMID 28158927)
- the compound results in increased apoptotic process, in Myocardium, Cells (PMID 29800585)
- the compound results in increased apoptotic process, in Myocytes, Cardiac (PMID 29800585)
- [Sodium Fluoride results in increased abundance of the compound] which results in increased autophagosome assembly, in Kidney (PMID 31844926)
- the compound affects calcium ion homeostasis, in Myocardium (PMID 29800585)
- the compound affects calcium ion homeostasis, in Myocytes, Cardiac, Mitochondria (PMID 29800585)
- the compound inhibits the reaction [potassium phosphate results in decreased cell population proliferation], in Aorta, Thoracic, Muscle, Smooth, Cells, Cultured (PMID 24561004)
- the compound results in decreased cell redox homeostasis, in Kidney (PMID 24958380)
- [the compound results in decreased cell redox homeostasis] which results in decreased abundance of Antioxidants, in Kidney (PMID 24958380)
- the compound results in decreased cellular metabolic process, in Spermatozoa (PMID 33641618)
- [Sodium Fluoride results in increased abundance of the compound] which results in increased creatine biosynthetic process, in Serum (PMID 30920066)
- [Sodium Fluoride results in increased abundance of the compound] promotes the reaction [Diethylnitrosamine results in increased creatinine metabolic process], in Serum (PMID 30920066)
- the compound results in increased detection of oxidative stress, in Heart (PMID 34227456)
- the compound results in increased detection of oxidative stress, in Testis (PMID 33641618)
- [the compound results in increased detection of oxidative stress] which results in increased abundance of Malondialdehyde, in Heart (PMID 34227456)
- [the compound results in increased detection of oxidative stress] which results in increased abundance of Malondialdehyde, in Testis (PMID 33641618)
- royal jelly inhibits the reaction [[the compound results in increased detection of oxidative stress] which results in increased abundance of Malondialdehyde], in Heart (PMID 34227456)
- the compound results in increased DNA catabolic process, in Testis (PMID 33641618)
- the compound results in decreased endoplasmic reticulum organization, in Spleen, Lymphocytes (PMID 28158927)
- the compound results in increased extracellular matrix disassembly, in Myocardium (PMID 29800585)
- protocatechuic acid methyl ester inhibits the reaction [[Sodium Fluoride results in increased fluoride transmembrane transport] which results in increased uptake of the compound], in Lung (PMID 29758312)
- [Sodium Fluoride results in increased fluoride transmembrane transport] which results in increased uptake of the compound, in Lung (PMID 29758312)
- Diethylnitrosamine promotes the reaction [[Sodium Fluoride results in increased abundance of the compound] which results in decreased glutathione biosynthetic process], in Liver (PMID 30920066)
- Diethylnitrosamine promotes the reaction [[Sodium Fluoride results in increased abundance of the compound] which results in decreased glutathione biosynthetic process], in Kidney (PMID 30920066)
- [Sodium Fluoride results in increased abundance of the compound] promotes the reaction [Diethylnitrosamine results in decreased glutathione biosynthetic process], in Liver (PMID 30920066)
- [Sodium Fluoride results in increased abundance of the compound] promotes the reaction [Diethylnitrosamine results in decreased glutathione biosynthetic process], in Kidney (PMID 30920066)
- [Sodium Fluoride results in increased abundance of the compound] which results in decreased glutathione biosynthetic process, in Liver (PMID 30920066)
- [Sodium Fluoride results in increased abundance of the compound] which results in decreased glutathione biosynthetic process, in Kidney (PMID 30920066)
- [bisphenol A diglycidyl ether co-treated with Hesperidin] inhibits the reaction [[[Sodium Fluoride results in increased abundance of the compound] which affects glutathione metabolic process] which results in decreased abundance of Glutathione], in Brain (PMID 32627286)
- the compound affects glutathione metabolic process, in Heart (PMID 34227456)

Compound: Fluorides (MeSH D005459)
